Causal activity model. Organism: Mus musculus.

1. activity of Muc19 [PMID 31539517]
   occurs in: T cell [PMID 31539517]
   is causally upstream of or within gene expression [PMID 31539517]

2. activity of Ascl2 [PMID 31539517]
   is causally upstream of or within T cell differentiation [PMID 31539517]

3. activity of Muc19 [PMID 31539517]
   is causally upstream of or within immune response [PMID 31539517]

4. activity of Muc19 [PMID 31539517]
   is causally upstream of or within T cell differentiation [PMID 31539517]

Gene products: Ascl2, Muc19

Model: Muc19, Ascl2 mouse PMID:31539517